MNXR159679: 3-beta-D-Galactosyl-1,2-diacylglycerol mono-beta-D-galactosyldiacyl glycerol beta-D-galactosyltransferase (n-C18 3)

Reaction: 2 1,2-Diacyl-3-beta-D-galactosyl-sn-glycerol (n-C18 3) = Digalactosyl-diacylglycerol(n-C18 3) + 1,2-Diacyl-sn-glycerol (dioctadec-9-12-15-trienoyl, n-C18 3)
Not balanced or not checked.

The same reaction in each source database:
- BiGG MGT183_9_12_15 (3-beta-D-Galactosyl-1,2-diacylglycerol mono-beta-D-galactosyldiacyl glycerol beta-D-galactosyltransferase (n-C18 3)): Digalactosyl-diacylglycerol(n-C18 3) + 1,2-Diacyl-sn-glycerol (dioctadec-9-12-15-trienoyl, n-C18 3) = 2 1,2-Diacyl-3-beta-D-galactosyl-sn-glycerol (n-C18 3)
